Pathway: polypeptide chain elongation
Organism: Bartonella quintana (strain Toulouse) (Rochalimaea quintana)

Class: Protein biosynthesis

Member: Elongation factor P, gene efp (BQ11940), UniProt Q6FYN9
  Location: Cytoplasm
  Function: Involved in peptide bond synthesis. Stimulates efficient translation and peptide-bond synthesis on native or reconstituted 70S ribosomes in vitro. Probably functions indirectly by altering the affinity of the ribosome for aminoacyl-tRNA, thus increasing their reactivity as acceptors for peptidyl transferase.
  Evidence for the pathway: by sequence model
